YER137C-A (SGD:S000007402)
GO-CAM causal activity model. Organism: Saccharomyces cerevisiae S288C.

Annotated activities:
- YER137C-A has RNA binding [sequence similarity: PMID 9582191]
- YER137C-A acts in retrotransposition [sequence similarity: PMID 9582191]
Other statements:
- YER137C-A (located in retrotransposon nucleocapsid) [sequence similarity: PMID 9582191]